Carfilzomib: A Promising Proteasome Inhibitor for the Treatment of Relapsed and Refractory Multiple Myeloma
Carfilzomib: A Promising Proteasome Inhibitor for the Treatment of Relapsed and Refractory Multiple Myeloma. Shansa Pranami E. Jayaweera, et al. Front Oncol. 2021;11:740796. PMC8631731, F1

Proteasome inhibition modulates multiple regulatory pathways to induce anti-tumor effect. Accumulation of unfolded and mutated proteins in cancer cells due to uncontrolled gene transcription results in ER stress leading to the activation of UPR pathway. Inhibition of NFkB pathway by inhibiting the degradation of IkB inhibitor results in inhibition of many pro-survival pathways that induce cell cycle progression. Stabilization of p53 results in expression of p21 subsequently inhibiting DNA replication by binding with PCNA and inhibits cell cycle progression by interacting with CDKs. This image was created with BioRender (https://biorender.com/).
